Organism: Bradyrhizobium sp. (strain ORS 278)

Sub-pathway: (R)-lactate from methylglyoxal
Step 2 of 2: Hydroxyacylglutathione hydrolase, gene gloB (BRADO0567), UniProt A4YKS8, EC 3.1.2.6
  an S-(2-hydroxyacyl)glutathione + H2O = a 2-hydroxy carboxylate + glutathione + H(+) [RHEA:21864]
  Cofactors: Zn(2+)
  Function: Thiolesterase that catalyzes the hydrolysis of S-D-lactoyl-glutathione to form glutathione and D-lactic acid.
  Evidence for the pathway: by sequence model

Pathway: methylglyoxal degradation (secondary metabolite metabolism) in Bradyrhizobium sp. (strain ORS 278).
